A biochemical reaction

Equation:
S-Adenosyl-L-methionine + 8-Demethyl-8-(methylamino)riboflavin <=> S-Adenosyl-L-homocysteine + Roseoflavin

Compounds:
* S-Adenosyl-L-methionine (C00019, C15H22N6O5S)
* S-Adenosyl-L-homocysteine (C00021, C14H20N6O5S)
* Roseoflavin (C21647, C18H23N5O6)
* 8-Demethyl-8-(methylamino)riboflavin (C21648, C17H21N5O6)

Substrate-product pairs:
* S-Adenosyl-L-methionine / S-Adenosyl-L-homocysteine (RC00003)
* Roseoflavin / 8-Demethyl-8-(methylamino)riboflavin (RC01451)

Pathways:
* Biosynthesis of various antibiotics (map00998)
* Metabolic pathways (map01100)
* Biosynthesis of secondary metabolites (map01110)

Modules:
* Roseoflavin biosynthesis, FMN => roseoflavin (M00890)

The reaction described above: S-adenosyl-L-methionine:8-demethyl-8-(methylamino)riboflavin N-methyltransferase
KEGG reaction R11780

Enzymes:
* 8-amino-8-demethylriboflavin N,N-dimethyltransferase (EC 2.1.1.343)

Orthologs:
* 8-amino-8-demethylriboflavin N,N-dimethyltransferase (rosA, K22269)

Comment:
* the second step of two-step reaction (see R11778, R11779+R11780)
* following after R11779

Cross-references:
* RHEA: 53423
